SynGO synapse annotation of Rpl28
GO-CAM causal activity model. Organism: Mus musculus.
Rationale: 14/5/2018 Pim rule: NAS_CPLX_2 rationale: Polyribosomes are present in dendritic spines (PMID:12165474, electron microscopy). The ribosome is the central holoenzyme in the process of "translation (GO:0006412)". RL28 is a generally accepted constituent of the ribosome that together with other ribosomal subunits contributes to the intrinsic activity of the ribosomal complex.. No functions of RL28 are known independent from the ribosomal complex. Inference to term "translation (GO:0006412)" occurs_in "postsynapse (GO:0098794:)" is trivial. C_ref CC: PMID:12165474 (dendritic spine head) P_inf CC: SynGO ID #3164 P_inf CC additional: - Bayes et al.(2012), PMID:23071613, TableS1, prep:psd - Distler et al.(2014), PMID:25211037, Table S1, prep:synapse Complex membership: RL28 protein is a fixed member of the 60S ribosomal subunit complex. - Shown in crystal structure (PMID:25901680, see Fig.1, name: eL28) - GO annotations to "structural constituent of ribosome (GO:0003735)" (ISO and IEA). Experimental description: "In-depth protein profiling of the postsynaptic density from mouse hippocampus using data-independent acquisition proteomics."
Gene products: Rpl28

Annotated activities:
1. activity of Rpl28 [PMID 25211037]
   part of: translation at postsynapse [PMID 25211037]